Regulator: DCST1
Type: protein
Organism: Homo sapiens
Identifier: Q5T197
Protein name: E3 ubiquitin-protein ligase DCST1

Targets:
1. DCST1 destabilizes STAT2 by ubiquitination. PMID 27782195
2. DCST1 down-regulates the activity of STAT2 by ubiquitination. PMID 27782195